# ABC1167 regulon

Organism: Bacillus clausii KSM-K16
Source: RegPrecise 3
Regulator type: Transcription factor
Regulation mode: repressor
Size: 3 genes in 1 operons
Method: comparative genomics reconstruction; positions are relative to the first gene's start codon

Regulated operons:
Operon ABC1168-ABC1167-gntT
  Sites: CATTGCATACGTATGCAAAT at -71 (score 6.7); TTTTGAATACGTATGCAAGA at -35 (score 6.8)
  ABC1168: Putative dehydrogenase
  ABC1167: Predicted transcriptional regulator, LacI family
  gntT (ABC1166): Gluconate transporter

Biological process: Sugar utilization
Regulator family: LacI
Regulator locus tag: ABC1167
Regulog: ABC1167 - Bacillales
